MNXR206333: reaction in the MetaNetX namespace

Reaction: Phosphatidylglycerol (MNXM1564065) [side 1] + H(+) (MNXM1) [side 2] + ADP (MNXM40333) [side 2] + phosphate (MNXM9) [side 2] = Phosphatidylglycerol (MNXM1564065) [side 2] + ATP (MNXM3) [side 2] + H2O (WATER) [side 2]
Mass and charge balanced. Transport between compartments.
Compounds:
- Phosphatidylglycerol (MNXM1564065; vmhM:pglyc_hs), C8H12O10P*2, charge -1, SMILES [*]C(=O)OCC(COP(=O)([O-])OCC(O)CO)OC([*])=O
- H(+) (MNXM1; mnx:PROTON), H, charge 1, SMILES [H+]
- ADP (MNXM40333; chebi:456216), C10H12N5O10P2, charge -3, SMILES NC1=NC=NC2=C1N=CN2[C@@H]1O[C@H](COP(=O)([O-])OP(=O)([O-])[O-])[C@@H](O)[C@H]1O
- phosphate (MNXM9; chebi:43474), HO4P, charge -2, SMILES [H]OP(=O)([O-])[O-]
- ATP (MNXM3; chebi:30616), C10H12N5O13P3, charge -4, SMILES NC1=NC=NC2=C1N=CN2[C@@H]1O[C@H](COP(=O)([O-])OP(=O)([O-])OP(=O)([O-])[O-])[C@@H](O)[C@H]1O
- H2O (WATER; mnx:WATER), H2O, charge 0, SMILES [H]O[H]

The same reaction in each source database:
- VMH PGLYCABCte: Water [cytosol] + ATP [cytosol] + Phosphatidylglycerol [cytosol] => h [cytosol] + ADP [cytosol] + hydrogenphosphate [cytosol] + Phosphatidylglycerol [extracellular]
